Reaction: Ipratropium <-> Ipratropium (SABIO-RK)

Homo sapiens: enzyme, SLC22A1 (O15245). Source: Amino acids in transmembrane helix 1 confer major functional differences between human and mouse orthologs of the polyspecific membrane transporter OCT1 (PMID 35469921).
  - Ipratropium => Ipratropium
Mus musculus: enzyme, Slc22a1 (O08966). Source: Amino acids in transmembrane helix 1 confer major functional differences between human and mouse orthologs of the polyspecific membrane transporter OCT1 (PMID 35469921).
  - Ipratropium => Ipratropium